NADH repair in Streptomyces coelicolor A3(2)
Subsystem of Sco-GEM, a genome-scale metabolic model of Streptomyces coelicolor A3(2). It holds 2 reactions.
The model file names no subsystems; reactions are grouped by the subsystem or pathway that their identifiers have in BiGG, VMH, KEGG or MetaCyc, so a group may be only a fragment of its pathway.

reaction | equation | compartment | EC | gene rule | PMID
NADHXSs__R: R-NADHX synthetase | H2O + NADH -> (R)-NADHX | cytoplasm | - | - | -
NADHXSs__S: S-NADHX synthetase | H2O + NADH -> (S)-NADHX | cytoplasm | - | - | -